Automatic matches of the figure's words to Homo sapiens gene names (unchecked): GFER, EGFR, FASN, SRF, POSTN, VCAM1, IL32, ATF2, CDH2, MMP1, CXCR4, TWIST1, CDH1
Automatic matches of the figure's words to Mus musculus gene names (unchecked): Caf, Gfer, Egfr, Fasn, Srf, fa, ras, Postn, Atf2, Cdh2, Cxcr4, Twist1, Cdh1

Caption: MAPK signaling pathway in CAFs and the crosstalk of CAFs with cancer cells. In CAFs, by E2 and G1, the EGFR/ERK signaling upregulated FASN expression for the metabolism of fatty acids. The PDGF-BB and SDF-1 could stimulate the higher invasive and migratory capability of CAFs via ERK1/2 phosphorylation. FA activated RAS upregulating SNAIL1 via ERK2 signaling, which mediated the fibrogenic response of CAFs. TIMP-1 enhanced CAF proliferation and migration and activated ERK1/2 signaling pathway in CAFs by the production of soluble factors. In the crosstalk between CAFs and cancer cells, CAF-derived EREG and POSTN could enhance the cancer cell proliferation and tumor growth by the downstream effector of ERK1/2. VCAM-1 and CAF-derived IL-32 increased the proliferation, invasion, metastasis, and EMT in cancer cells by activating p38/MAPK signaling pathway. Activated CXCL12/CXCR4 signal promoted EMT process through ERK/AKT-Twist1-MMP1 pathway. EPA decreased the expression of IL‑6 and VEGF secretion in CAFs by inhibition of ERK phosphorylation, thereof affecting angiogenesis. E2 17β-estradiol, G1 1-(4-(6-bromobenzo[1,3]dioxol-5-yl)-3a,4,5,9b-tetrahydro-3H-cyclopenta[c]quinolin-8-yl)-ethanone, 1-[(3aS,4R,9bR-rel)-4-(6-bromo-1,3-benzodioxol-5-yl)-3a,4,5,9b-tetrahydro-3H-cyclopenta[c]quinolin-8-yl]-ethanone, PDGF-BB platelet-derived growth factor-BB, FA focal adhesions, TIMP-1 tissue inhibitor of metalloproteinase-1, AP1 activating protein 1, FASN fatty acid synthase, SRF serum response factor, TCF ternary complex factor, POSTN periostin, EPA eicosapentaenoic acid, ECM extracellular matrix, EMT epithelial–mesenchymal transition
Paper: Signaling pathways in cancer-associated fibroblasts and targeted therapy for cancer. Fanglong Wu, et al. Signal Transduct Target Ther. 2021;6:218. PMC8190181, F4
Pathway figure: Signaling pathways in cancer-associated fibroblasts and targeted therapy for cancer
